RSC2 Scer binds chromatin
Organism: Saccharomyces cerevisiae S288C
Type: Gene Ontology causal activity model

Activities:
1. chromatin binding, enabled by RSC2 [PMID 23907388]

Gene products: RSC2